Class: G protein-coupled receptor

Ligands:
[this target] inverse agonist 15 (agonist, inverse agonist; pKi 9.7; human; PMID 41834467)
[this target] inverse agonist 15 (agonist, inverse agonist; pIC50 7.7; mouse; PMID 9624146)
[this target] inverse agonist 15 (agonist, inverse agonist; pIC50 8.2; human; PMID 9624146)
[this target] inverse agonist 15 (agonist, inverse agonist; pKi 9.1; mouse; PMID 41834467)
[this target] inverse agonist 23 (agonist, inverse agonist; pIC50 8.4; human; PMID 9624146)
[this target] inverse agonist 23 (agonist, inverse agonist; pIC50 8.1; mouse; PMID 9624146)
compound 1 [PMID: 37741852] (agonist, inverse agonist, selective; pIC50 8.0; human; PMID 37741852)

Target: GPR61
Family: Class A Orphans with emerging pharmacology
Genes: human GPR61; mouse Gpr61; rat Gpr61